MNXR147166: methanol:ferricytochrome-c oxidoreductase

Reaction: formaldehyde + 2 Ferrocytochrome cL = methanol + 2 an oxidized cytochrome cL
Not balanced or not checked.
Compounds:
- formaldehyde (MNXM1364673; chebi:16842), CH2O, charge 0, SMILES [H]C([H])=O
- Ferrocytochrome cL (MNXM726784; keggC:C18234)
- methanol (MNXM729799; chebi:17790), CH4O, charge 0, SMILES [H]OC([H])([H])[H]
- an oxidized cytochrome cL (MNXM8480; metacycM:Cytochromes-CL-Ox), H3Fe*, charge 3, SMILES [H][*]([H])([H])[Fe+3]
EC numbers: 1.1.2.10 (lanthanide-dependent methanol dehydrogenase); 1.1.2.7 (methanol dehydrogenase (cytochrome c))

The same reaction in each source database:
- KEGG R01146 (methanol:ferricytochrome-c oxidoreductase; methanol dehydrogenase): Methanol + 2 Ferricytochrome cL <=> Formaldehyde + 2 Ferrocytochrome cL + 2 H+
